Nfatc4: innate immunity interactions
Curated in InnateDB. Organism: Mus musculus.

Nfatc4 physically associates with Cr2 promoter (physical association; Cr2 DNA). chromatin immunoprecipitation assay, B cell, spleen, PMID 17513763